4,4',6,6'-Tetranitro-2,2'-azoxytoluene (cpd15117) in ModelSEED biochemistry

formula C14H10N6O9, charge 0, mass 406.0; SMILES Cc1c(/N=[N+](\[O-])c2cc([N+](=O)[O-])cc([N+](=O)[O-])c2C)cc([N+](=O)[O-])cc1[N+](=O)[O-]; InChIKey CSQSPVBKKCHHDS-NXVVXOECSA-N

KEGG C16411

Formed in:
- 2-Hydroxylamino-4,6-dinitrotoluene <=> 4,4',6,6'-Tetranitro-2,2'-azoxytoluene (rxn07828)
- O2 + 4 2-Hydroxylamino-4,6-dinitrotoluene => 4 H2O + 2 4,4',6,6'-Tetranitro-2,2'-azoxytoluene (rxn11692)